MNXR175273: alcohol dehydrogenase [NAD(P)+]

Reaction: NAD(P) (MNXM137) + Alcohols (MNXM491162) = NAD(P)H (MNXM162231) + Aldehydes (MNXM491164)
Not balanced or not checked.
Compounds:
- NAD(P) (MNXM137; metacycM:NAD-P-OR-NOP), C21H25N7O14P2*, charge -1, SMILES [*]O[C@@H]1[C@H](O)[C@@H](COP(=O)([O-])OP(=O)([O-])OC[C@H]2O[C@@H]([N+]3=CC=CC(C(N)=O)=C3)[C@H](O)[C@@H]2O)O[C@H]1N1C=NC2=C(N)N=CN=C21
- Alcohols (MNXM491162; seedM:cpd22318), HO*, charge 0, SMILES [*]O[H]
- NAD(P)H (MNXM162231; metacycM:NADH-P-OR-NOP), C21H26N7O14P2*, charge -2, SMILES [*]O[C@@H]1[C@H](O)[C@@H](COP(=O)([O-])OP(=O)([O-])OC[C@H]2O[C@@H](N3C=CCC(C(N)=O)=C3)[C@H](O)[C@@H]2O)O[C@H]1N1C=NC2=C1N=CN=C2N
- Aldehydes (MNXM491164; seedM:cpd22319), CHO*, charge 0, SMILES [*]C([H])=O
EC numbers: 1.1.1.71 (alcohol dehydrogenase [NAD(P)(+)])

The same reaction in each source database:
- ModelSEED rxn19088 (alcohol dehydrogenase [NAD(P)+]; ALCOHOL-DEHYDROGENASE-NADP+-RXN.c; alcohol dehydrogenase [NAD(P)]; alcohol:NAD(P)+ oxidoreductase; aldehyde reductase (NADPH/NADH); retinal reductase): Alcohols + NAD-P-OR-NOP = H+ + Aldehydes + NADH-P-OR-NOP
